Aluminum (part 7 of 8)
organism not stated, Comparative Toxicogenomics Database, MeSH D000535

- [APP protein modified form binds to Aluminum] which results in increased expression of LSAMP mRNA (PMID 21298039)
- [APP protein modified form binds to Aluminum] which results in increased expression of LY75 mRNA (PMID 21298039)
- [APP protein modified form binds to Aluminum] which results in increased expression of LY86 mRNA (PMID 21298039)
- [APP protein modified form binds to Aluminum] which results in increased expression of MAFG mRNA (PMID 21298039)
- [APP protein modified form binds to Aluminum] which results in increased expression of MAGED4 mRNA (PMID 21298039)
- [APP protein modified form binds to Aluminum] which results in increased expression of MAL mRNA (PMID 21298039)
- [APP protein modified form binds to Aluminum] which results in increased expression of MAML3 mRNA (PMID 21298039)
- [APP protein modified form binds to Aluminum] which results in increased expression of MAP2K5 mRNA (PMID 21298039)
- [APP protein modified form binds to Aluminum] which results in increased expression of MAPT mRNA (PMID 21298039)
- [APP protein modified form binds to Aluminum] which results in increased expression of MARCHF4 mRNA (PMID 21298039)
- [APP protein modified form binds to Aluminum] which results in increased expression of MARCO mRNA (PMID 21298039)
- [APP protein modified form binds to Aluminum] which results in increased expression of MBD2 mRNA (PMID 21298039)
- [APP protein modified form binds to Aluminum] which results in increased expression of MCTP1 mRNA (PMID 21298039)
- [APP protein modified form binds to Aluminum] which results in increased expression of MCU mRNA (PMID 21298039)
- [APP protein modified form binds to Aluminum] which results in increased expression of MDGA1 mRNA (PMID 21298039)
- [APP protein modified form binds to Aluminum] which results in increased expression of MED12 mRNA (PMID 21298039)
- [APP protein modified form binds to Aluminum] which results in increased expression of MEF2C mRNA (PMID 21298039)
- [APP protein modified form binds to Aluminum] which results in increased expression of MEGF8 mRNA (PMID 21298039)
- [APP protein modified form binds to Aluminum] which results in increased expression of METTL15 mRNA (PMID 21298039)
- [APP protein modified form binds to Aluminum] which results in increased expression of MFSD12 mRNA (PMID 21298039)
- [APP protein modified form binds to Aluminum] which results in increased expression of MICAL2 mRNA (PMID 21298039)
- [APP protein modified form binds to Aluminum] which results in increased expression of MID2 mRNA (PMID 21298039)
- [APP protein modified form binds to Aluminum] which results in increased expression of MIPOL1 mRNA (PMID 21298039)
- [APP protein modified form binds to Aluminum] which results in increased expression of MLANA mRNA (PMID 21298039)
- [APP protein modified form binds to Aluminum] which results in increased expression of MLLT6 mRNA (PMID 21298039)
- [APP protein modified form binds to Aluminum] which results in increased expression of MOB3C mRNA (PMID 21298039)
- [APP protein modified form binds to Aluminum] which results in increased expression of MOV10 mRNA (PMID 21298039)
- [APP protein modified form binds to Aluminum] which results in increased expression of MR1 mRNA (PMID 21298039)
- [APP protein modified form binds to Aluminum] which results in increased expression of MRGPRE mRNA (PMID 21298039)
- [APP protein modified form binds to Aluminum] which results in increased expression of MRGPRG mRNA (PMID 21298039)
- [APP protein modified form binds to Aluminum] which results in increased expression of MRPL10 mRNA (PMID 21298039)
- [APP protein modified form binds to Aluminum] which results in increased expression of MRRF mRNA (PMID 21298039)
- [APP protein modified form binds to Aluminum] which results in increased expression of MSLN mRNA (PMID 21298039)
- [APP protein modified form binds to Aluminum] which results in increased expression of MT1E mRNA (PMID 21298039)
- [APP protein modified form binds to Aluminum] which results in increased expression of MTBP mRNA (PMID 21298039)
- [APP protein modified form binds to Aluminum] which results in increased expression of MUC2 mRNA (PMID 21298039)
- [APP protein modified form binds to Aluminum] which results in increased expression of MUC4 mRNA (PMID 21298039)
- [APP protein modified form binds to Aluminum] which results in increased expression of MYEOV mRNA (PMID 21298039)
- [APP protein modified form binds to Aluminum] which results in increased expression of MYH14 mRNA (PMID 21298039)
- [APP protein modified form binds to Aluminum] which results in increased expression of MYH7B mRNA (PMID 21298039)
- [APP protein modified form binds to Aluminum] which results in increased expression of MYH8 mRNA (PMID 21298039)
- [APP protein modified form binds to Aluminum] which results in increased expression of MYO18A mRNA (PMID 21298039)
- [APP protein modified form binds to Aluminum] which results in increased expression of MYOG mRNA (PMID 21298039)
- [APP protein modified form binds to Aluminum] which results in increased expression of NADSYN1 mRNA (PMID 21298039)
- [APP protein modified form binds to Aluminum] which results in increased expression of NAGS mRNA (PMID 21298039)
- [APP protein modified form binds to Aluminum] which results in increased expression of NALF2 mRNA (PMID 21298039)
- [APP protein modified form binds to Aluminum] which results in increased expression of NAMPT mRNA (PMID 21298039)
- [APP protein modified form binds to Aluminum] which results in increased expression of NCKIPSD mRNA (PMID 21298039)
- [APP protein modified form binds to Aluminum] which results in increased expression of NDUFA10 mRNA (PMID 21298039)
- [APP protein modified form binds to Aluminum] which results in increased expression of NDUFB3 mRNA (PMID 21298039)
- [APP protein modified form binds to Aluminum] which results in increased expression of NEFL mRNA (PMID 21298039)
- [APP protein modified form binds to Aluminum] which results in increased expression of NEK1 mRNA (PMID 21298039)
- [APP protein modified form binds to Aluminum] which results in increased expression of NEK4 mRNA (PMID 21298039)
- [APP protein modified form binds to Aluminum] which results in increased expression of NEK6 mRNA (PMID 21298039)
- [APP protein modified form binds to Aluminum] which results in increased expression of NF1 mRNA (PMID 21298039)
- [APP protein modified form binds to Aluminum] which results in increased expression of NFX1 mRNA (PMID 21298039)
- [APP protein modified form binds to Aluminum] which results in increased expression of NGFR mRNA (PMID 21298039)
- [APP protein modified form binds to Aluminum] which results in increased expression of NHLH2 mRNA (PMID 21298039)
- [APP protein modified form binds to Aluminum] which results in increased expression of NIBAN2 mRNA (PMID 21298039)
- [APP protein modified form binds to Aluminum] which results in increased expression of NKAIN2 mRNA (PMID 21298039)
- [APP protein modified form binds to Aluminum] which results in increased expression of NKPD1 mRNA (PMID 21298039)
- [APP protein modified form binds to Aluminum] which results in increased expression of NLRP10 mRNA (PMID 21298039)
- [APP protein modified form binds to Aluminum] which results in increased expression of NODAL mRNA (PMID 21298039)
- [APP protein modified form binds to Aluminum] which results in increased expression of NOM1 mRNA (PMID 21298039)
- [APP protein modified form binds to Aluminum] which results in increased expression of NOP14 mRNA (PMID 21298039)
- [APP protein modified form binds to Aluminum] which results in increased expression of NOS1 mRNA (PMID 21298039)
- [APP protein modified form binds to Aluminum] which results in increased expression of NOS2A mRNA (PMID 21298039)
- [APP protein modified form binds to Aluminum] which results in increased expression of NR3C2 mRNA (PMID 21298039)
- [APP protein modified form binds to Aluminum] which results in increased expression of NR4A1 mRNA (PMID 21298039)
- [APP protein modified form binds to Aluminum] which results in increased expression of NRXN1 mRNA (PMID 21298039)
- [APP protein modified form binds to Aluminum] which results in increased expression of NSD2 mRNA (PMID 21298039)
- [APP protein modified form binds to Aluminum] which results in increased expression of NT5C1B mRNA (PMID 21298039)
- [APP protein modified form binds to Aluminum] which results in increased expression of NUDT15 mRNA (PMID 21298039)
- [APP protein modified form binds to Aluminum] which results in increased expression of NUMA1 mRNA (PMID 21298039)
- [APP protein modified form binds to Aluminum] which results in increased expression of NUPR1 mRNA (PMID 21298039)
- [APP protein modified form binds to Aluminum] which results in increased expression of NXPH4 mRNA (PMID 21298039)
- [APP protein modified form binds to Aluminum] which results in increased expression of NYNRIN mRNA (PMID 21298039)
- [APP protein modified form binds to Aluminum] which results in increased expression of OAS2 mRNA (PMID 21298039)
- [APP protein modified form binds to Aluminum] which results in increased expression of OGDHL mRNA (PMID 21298039)
- [APP protein modified form binds to Aluminum] which results in increased expression of OGFRL1 mRNA (PMID 21298039)
- [APP protein modified form binds to Aluminum] which results in increased expression of OLFM1 mRNA (PMID 21298039)
- [APP protein modified form binds to Aluminum] which results in increased expression of OMD mRNA (PMID 21298039)
- [APP protein modified form binds to Aluminum] which results in increased expression of OPRL1 mRNA (PMID 21298039)
- [APP protein modified form binds to Aluminum] which results in increased expression of OR10A2 mRNA (PMID 21298039)
- [APP protein modified form binds to Aluminum] which results in increased expression of OR10AD1 mRNA (PMID 21298039)
- [APP protein modified form binds to Aluminum] which results in increased expression of OR10G4 mRNA (PMID 21298039)
- [APP protein modified form binds to Aluminum] which results in increased expression of OR10J5 mRNA (PMID 21298039)
- [APP protein modified form binds to Aluminum] which results in increased expression of OR1I1 mRNA (PMID 21298039)
- [APP protein modified form binds to Aluminum] which results in increased expression of OR1S2 mRNA (PMID 21298039)
- [APP protein modified form binds to Aluminum] which results in increased expression of OR2AJ1 mRNA (PMID 21298039)
- [APP protein modified form binds to Aluminum] which results in increased expression of OR2AT4 mRNA (PMID 21298039)
- [APP protein modified form binds to Aluminum] which results in increased expression of OR2J2 mRNA (PMID 21298039)
- [APP protein modified form binds to Aluminum] which results in increased expression of OR2L13 mRNA (PMID 21298039)
- [APP protein modified form binds to Aluminum] which results in increased expression of OR2L2 mRNA (PMID 21298039)
- [APP protein modified form binds to Aluminum] which results in increased expression of OR2M4 mRNA (PMID 21298039)
- [APP protein modified form binds to Aluminum] which results in increased expression of OR2T1 mRNA (PMID 21298039)
- [APP protein modified form binds to Aluminum] which results in increased expression of OR2T29 mRNA (PMID 21298039)
- [APP protein modified form binds to Aluminum] which results in increased expression of OR2W1 mRNA (PMID 21298039)
- [APP protein modified form binds to Aluminum] which results in increased expression of OR4C13 mRNA (PMID 21298039)
- [APP protein modified form binds to Aluminum] which results in increased expression of OR4F29 mRNA (PMID 21298039)
- [APP protein modified form binds to Aluminum] which results in increased expression of OR4K1 mRNA (PMID 21298039)
- [APP protein modified form binds to Aluminum] which results in increased expression of OR4K2 mRNA (PMID 21298039)
- [APP protein modified form binds to Aluminum] which results in increased expression of OR4N5 mRNA (PMID 21298039)
- [APP protein modified form binds to Aluminum] which results in increased expression of OR4P1P mRNA (PMID 21298039)
- [APP protein modified form binds to Aluminum] which results in increased expression of OR51G1 mRNA (PMID 21298039)
- [APP protein modified form binds to Aluminum] which results in increased expression of OR52B6 mRNA (PMID 21298039)
- [APP protein modified form binds to Aluminum] which results in increased expression of OR56A4 mRNA (PMID 21298039)
- [APP protein modified form binds to Aluminum] which results in increased expression of OR5H2 mRNA (PMID 21298039)
- [APP protein modified form binds to Aluminum] which results in increased expression of OR5T3 mRNA (PMID 21298039)
- [APP protein modified form binds to Aluminum] which results in increased expression of OR6C2 mRNA (PMID 21298039)
- [APP protein modified form binds to Aluminum] which results in increased expression of OR6C4 mRNA (PMID 21298039)
- [APP protein modified form binds to Aluminum] which results in increased expression of OR6K3 mRNA (PMID 21298039)
- [APP protein modified form binds to Aluminum] which results in increased expression of OR6Y1 mRNA (PMID 21298039)
- [APP protein modified form binds to Aluminum] which results in increased expression of OR7A17 mRNA (PMID 21298039)
- [APP protein modified form binds to Aluminum] which results in increased expression of OR8H3 mRNA (PMID 21298039)
- [APP protein modified form binds to Aluminum] which results in increased expression of OSBPL7 mRNA (PMID 21298039)
- [APP protein modified form binds to Aluminum] which results in increased expression of OSR2 mRNA (PMID 21298039)
- [APP protein modified form binds to Aluminum] which results in increased expression of P2RX6 mRNA (PMID 21298039)
- [APP protein modified form binds to Aluminum] which results in increased expression of P2RY8 mRNA (PMID 21298039)
- [APP protein modified form binds to Aluminum] which results in increased expression of PACSIN2 mRNA (PMID 21298039)
- [APP protein modified form binds to Aluminum] which results in increased expression of PADI2 mRNA (PMID 21298039)
- [APP protein modified form binds to Aluminum] which results in increased expression of PADI6 mRNA (PMID 21298039)
- [APP protein modified form binds to Aluminum] which results in increased expression of PAPPA mRNA (PMID 21298039)
- [APP protein modified form binds to Aluminum] which results in increased expression of PCDH1 mRNA (PMID 21298039)
- [APP protein modified form binds to Aluminum] which results in increased expression of PCDHA2 mRNA (PMID 21298039)
- [APP protein modified form binds to Aluminum] which results in increased expression of PCDHA7 mRNA (PMID 21298039)
- [APP protein modified form binds to Aluminum] which results in increased expression of PCDHB7 mRNA (PMID 21298039)
- [APP protein modified form binds to Aluminum] which results in increased expression of PCDHGA7 mRNA (PMID 21298039)
- [APP protein modified form binds to Aluminum] which results in increased expression of PCID2 mRNA (PMID 21298039)
- [APP protein modified form binds to Aluminum] which results in increased expression of PCIF1 mRNA (PMID 21298039)
- [APP protein modified form binds to Aluminum] which results in increased expression of PCP4L1 mRNA (PMID 21298039)
- [APP protein modified form binds to Aluminum] which results in increased expression of PCSK1 mRNA (PMID 21298039)
- [APP protein modified form binds to Aluminum] which results in increased expression of PDCD1LG2 mRNA (PMID 21298039)
- [APP protein modified form binds to Aluminum] which results in increased expression of PDCD1 mRNA (PMID 21298039)
- [APP protein modified form binds to Aluminum] which results in increased expression of PDCL2 mRNA (PMID 21298039)
- [APP protein modified form binds to Aluminum] which results in increased expression of PDE5A mRNA (PMID 21298039)
- [APP protein modified form binds to Aluminum] which results in increased expression of PELP1 mRNA (PMID 21298039)
- [APP protein modified form binds to Aluminum] which results in increased expression of PGF mRNA (PMID 21298039)
- [APP protein modified form binds to Aluminum] which results in increased expression of PGLYRP1 mRNA (PMID 21298039)
- [APP protein modified form binds to Aluminum] which results in increased expression of PGR mRNA (PMID 21298039)
- [APP protein modified form binds to Aluminum] which results in increased expression of PHKG1 mRNA (PMID 21298039)
- [APP protein modified form binds to Aluminum] which results in increased expression of PHLDA3 mRNA (PMID 21298039)
- [APP protein modified form binds to Aluminum] which results in increased expression of PIF1 mRNA (PMID 21298039)
- [APP protein modified form binds to Aluminum] which results in increased expression of PIGQ mRNA (PMID 21298039)
- [APP protein modified form binds to Aluminum] which results in increased expression of PIP5KL1 mRNA (PMID 21298039)
- [APP protein modified form binds to Aluminum] which results in increased expression of PKP1 mRNA (PMID 21298039)
- [APP protein modified form binds to Aluminum] which results in increased expression of PLA2G2D mRNA (PMID 21298039)
- [APP protein modified form binds to Aluminum] which results in increased expression of PLA2G3 mRNA (PMID 21298039)
- [APP protein modified form binds to Aluminum] which results in increased expression of PLAAT1 mRNA (PMID 21298039)
- [APP protein modified form binds to Aluminum] which results in increased expression of PLAAT4 mRNA (PMID 21298039)
- [APP protein modified form binds to Aluminum] which results in increased expression of PLAC9 mRNA (PMID 21298039)
- [APP protein modified form binds to Aluminum] which results in increased expression of PLCD1 mRNA (PMID 21298039)
- [APP protein modified form binds to Aluminum] which results in increased expression of PLCD4 mRNA (PMID 21298039)
- [APP protein modified form binds to Aluminum] which results in increased expression of PLCE1 mRNA (PMID 21298039)
- [APP protein modified form binds to Aluminum] which results in increased expression of PLD2 mRNA (PMID 21298039)
- [APP protein modified form binds to Aluminum] which results in increased expression of PLEKHG7 mRNA (PMID 21298039)
- [APP protein modified form binds to Aluminum] which results in increased expression of PLPP6 mRNA (PMID 21298039)
- [APP protein modified form binds to Aluminum] which results in increased expression of PLXNC1 mRNA (PMID 21298039)
- [APP protein modified form binds to Aluminum] which results in increased expression of PLXND1 mRNA (PMID 21298039)
- [APP protein modified form binds to Aluminum] which results in increased expression of PMM2 mRNA (PMID 21298039)
- [APP protein modified form binds to Aluminum] which results in increased expression of PNLIPRP3 mRNA (PMID 21298039)
- [APP protein modified form binds to Aluminum] which results in increased expression of PNPLA7 mRNA (PMID 21298039)
- [APP protein modified form binds to Aluminum] which results in increased expression of PODXL2 mRNA (PMID 21298039)
- [APP protein modified form binds to Aluminum] which results in increased expression of POLQ mRNA (PMID 21298039)
- [APP protein modified form binds to Aluminum] which results in increased expression of POPDC1-AS1 mRNA (PMID 21298039)
- [APP protein modified form binds to Aluminum] which results in increased expression of POU3F1 mRNA (PMID 21298039)
- [APP protein modified form binds to Aluminum] which results in increased expression of PPFIA2 mRNA (PMID 21298039)
- [APP protein modified form binds to Aluminum] which results in increased expression of PPP1CB mRNA (PMID 21298039)
- [APP protein modified form binds to Aluminum] which results in increased expression of PPP4R4 mRNA (PMID 21298039)
- [APP protein modified form binds to Aluminum] which results in increased expression of PRAP1 mRNA (PMID 21298039)
- [APP protein modified form binds to Aluminum] which results in increased expression of PRDM11 mRNA (PMID 21298039)
- [APP protein modified form binds to Aluminum] which results in increased expression of PRDM13 mRNA (PMID 21298039)
- [APP protein modified form binds to Aluminum] which results in increased expression of PRDM1 mRNA (PMID 21298039)
- [APP protein modified form binds to Aluminum] which results in increased expression of PRDM9 mRNA (PMID 21298039)
- [APP protein modified form binds to Aluminum] which results in increased expression of PRKAA1 mRNA (PMID 21298039)
- [APP protein modified form binds to Aluminum] which results in increased expression of PRKCSH mRNA (PMID 21298039)
- [APP protein modified form binds to Aluminum] which results in increased expression of PRKG1 mRNA (PMID 21298039)
- [APP protein modified form binds to Aluminum] which results in increased expression of PRM3 mRNA (PMID 21298039)
- [APP protein modified form binds to Aluminum] which results in increased expression of PROK1 mRNA (PMID 21298039)
- [APP protein modified form binds to Aluminum] which results in increased expression of PROX1 mRNA (PMID 21298039)
- [APP protein modified form binds to Aluminum] which results in increased expression of PRR16 mRNA (PMID 21298039)
- [APP protein modified form binds to Aluminum] which results in increased expression of PRR7 mRNA (PMID 21298039)
- [APP protein modified form binds to Aluminum] which results in increased expression of PRRX1 mRNA (PMID 21298039)
- [APP protein modified form binds to Aluminum] which results in increased expression of PRRX2 mRNA (PMID 21298039)
- [APP protein modified form binds to Aluminum] which results in increased expression of PRUNE2 mRNA (PMID 21298039)
- [APP protein modified form binds to Aluminum] which results in increased expression of PSG4 mRNA (PMID 21298039)
- [APP protein modified form binds to Aluminum] which results in increased expression of PSMF1 mRNA (PMID 21298039)
- [APP protein modified form binds to Aluminum] which results in increased expression of PTGER3 mRNA (PMID 21298039)
- [APP protein modified form binds to Aluminum] which results in increased expression of PTGIS mRNA (PMID 21298039)
- [APP protein modified form binds to Aluminum] which results in increased expression of PTGR3 mRNA (PMID 21298039)
- [APP protein modified form binds to Aluminum] which results in increased expression of PTRH1 mRNA (PMID 21298039)
- [APP protein modified form binds to Aluminum] which results in increased expression of PYGO2 mRNA (PMID 21298039)
- [APP protein modified form binds to Aluminum] which results in increased expression of QPCT mRNA (PMID 21298039)
- [APP protein modified form binds to Aluminum] which results in increased expression of RAB11B mRNA (PMID 21298039)
- [APP protein modified form binds to Aluminum] which results in increased expression of RAB24 mRNA (PMID 21298039)
- [APP protein modified form binds to Aluminum] which results in increased expression of RAB27B mRNA (PMID 21298039)
- [APP protein modified form binds to Aluminum] which results in increased expression of RAB3GAP2 mRNA (PMID 21298039)
- [APP protein modified form binds to Aluminum] which results in increased expression of RAD51B mRNA (PMID 21298039)
- [APP protein modified form binds to Aluminum] which results in increased expression of RAD9B mRNA (PMID 21298039)
- [APP protein modified form binds to Aluminum] which results in increased expression of RALGPS1 mRNA (PMID 21298039)
- [APP protein modified form binds to Aluminum] which results in increased expression of RALGPS2 mRNA (PMID 21298039)
- [APP protein modified form binds to Aluminum] which results in increased expression of RAPGEFL1 mRNA (PMID 21298039)
- [APP protein modified form binds to Aluminum] which results in increased expression of RASA1 mRNA (PMID 21298039)
- [APP protein modified form binds to Aluminum] which results in increased expression of RASGRP2 mRNA (PMID 21298039)
- [APP protein modified form binds to Aluminum] which results in increased expression of RASL12 mRNA (PMID 21298039)
- [APP protein modified form binds to Aluminum] which results in increased expression of RBM25 mRNA (PMID 21298039)
- [APP protein modified form binds to Aluminum] which results in increased expression of RBM4 mRNA (PMID 21298039)
- [APP protein modified form binds to Aluminum] which results in increased expression of RC3H2 mRNA (PMID 21298039)
- [APP protein modified form binds to Aluminum] which results in increased expression of RCE1 mRNA (PMID 21298039)
- [APP protein modified form binds to Aluminum] which results in increased expression of RCOR3 mRNA (PMID 21298039)
- [APP protein modified form binds to Aluminum] which results in increased expression of RCSD1 mRNA (PMID 21298039)
- [APP protein modified form binds to Aluminum] which results in increased expression of RDH11 mRNA (PMID 21298039)
- [APP protein modified form binds to Aluminum] which results in increased expression of RELCH mRNA (PMID 21298039)
- [APP protein modified form binds to Aluminum] which results in increased expression of REP15 mRNA (PMID 21298039)
- [APP protein modified form binds to Aluminum] which results in increased expression of RFLNA mRNA (PMID 21298039)
- [APP protein modified form binds to Aluminum] which results in increased expression of RFPL1 mRNA (PMID 21298039)
- [APP protein modified form binds to Aluminum] which results in increased expression of RFT1 mRNA (PMID 21298039)
- [APP protein modified form binds to Aluminum] which results in increased expression of RFWD3 mRNA (PMID 21298039)
- [APP protein modified form binds to Aluminum] which results in increased expression of RFX2 mRNA (PMID 21298039)
- [APP protein modified form binds to Aluminum] which results in increased expression of RHAG mRNA (PMID 21298039)
- [APP protein modified form binds to Aluminum] which results in increased expression of RHBDL3 mRNA (PMID 21298039)
- [APP protein modified form binds to Aluminum] which results in increased expression of RNASE11 mRNA (PMID 21298039)
- [APP protein modified form binds to Aluminum] which results in increased expression of RNF115 mRNA (PMID 21298039)
- [APP protein modified form binds to Aluminum] which results in increased expression of RNF125 mRNA (PMID 21298039)
- [APP protein modified form binds to Aluminum] which results in increased expression of RP1 mRNA (PMID 21298039)
- [APP protein modified form binds to Aluminum] which results in increased expression of RPA2 mRNA (PMID 21298039)
- [APP protein modified form binds to Aluminum] which results in increased expression of RPA4 mRNA (PMID 21298039)
- [APP protein modified form binds to Aluminum] which results in increased expression of RPGRIP1 mRNA (PMID 21298039)
- [APP protein modified form binds to Aluminum] which results in increased expression of RPL13AP17 mRNA (PMID 21298039)
